Candidate Homo sapiens genes, from OCR of the figure and alias matching: TNF, CD14, TRADD, TRAF2, TIRAP, MYD88, TRAF6, TRAF3, TAB2, RELA, IRF3, IL6, IL1B

Caption: TLR and the related TNFR and IL-1R signaling pathways. TLRs utilize a MYD88 dependent pathway (black line) and a TRIF dependent pathway (blue line) to activate NF-κB, AP-1, and IRF3, leading to the production of inflammatory cytokines and type I interferons. IL-1R uses the same set of signaling molecules, and TNFR utilizes the same signaling pathway as TLRs. TLR, toll-like receptor; IL-1R, interleukin-1 receptor; TNFR, tumor necrosis factor receptor; LPS, lipopolysaccharide; TRADD, TNFRSF1A associated via death domain; TIRAP, TIR domain containing adaptor protein; RIP, receptor interacting serine/threonine kinase; IRAK, interleukin-1 receptor associated kinase; TRAF2, TNF receptor associated factor 2; TRAF3, TNF receptor associated factor 3; TRAF6, TNF receptor associated factor 6; TAK1, TGF-beta activated kinase 1; MAPK, mitogen-activated protein kinase 1; IKK, I-kappa B kinase; IκB, NFKB inhibitor; Tab2, TGF-beta activated kinase 1 binding protein 2; TBK1, TANK-binding kinase 1; MYD88, myeloid differentiation primary response 88; TRIF, TIR domain containing adapter-inducing interferon-β; NF-κB, nuclear factor kappa-light-chain-enhancer of activated B cells; AP-1, activator protein 1; IRF3, interferon regulatory factor 3.
Paper: Interplay between Inflammation and Stemness in Cancer Cells: The Role of Toll-Like Receptor Signaling. Da-Wei Yeh, et al. J Immunol Res. 2016;2016:4368101. PMC5223024, F1
Pathway figure: TLR and the related TNFR and IL-1R signaling pathways
